Increased activation, Nuclear factor kappa B (NF-kB)
Key event 1172, AOP-Wiki

Level of organisation: Cellular
Cell type: epithelial cell
Organ: tissue
Component: process regulation of I-kappaB kinase/NF-kappaB signaling (GO:0043122), action increased
Upstream events: Increase, Reactive oxygen species; increased MyD88 activation; Decreased SIRT1 expression
Downstream events: Increased, secretion of proinflammatory mediators; Release, Cytokine; Increased Pro-inflammatory mediators; Antagonism, Estrogen receptor
Taxa (evidence): Homo sapiens (high)
Life stages: Not Otherwise Specified (moderate)
Sex: Mixed

Part of:
- Binding to ACE2 leading to lung fibrosis (AOP 319, as key event)
- Dysregulated prolonged Toll Like Receptor 9 (TLR9) activation leading to Multi Organ Failure involving Acute Respiratory Distress Syndrome (ARDS) (AOP 377, as key event)
- Angiotensin II type 1 receptor (AT1R) agonism leading to lung fibrosis (AOP 382, as key event)
- DNA damage and mutations leading to Metastatic Breast Cancer (AOP 443, as key event)
- Calcineurin inhibitor induced nephrotoxicity leading to kidney failure (AOP 622, as key event)

How it works:
The NF-kB pathway consists of a series of events where the transcription factors of the NF-kB family play a key role. The proinflammatory cytokine (IL-1beta) can be activated by NF-kB , including Reactive Oxygen Species produced by NADPH oxidase (NOX). Upon pathway activation, the IKK complex will be phosphorylated, which in turn phosphorylates IkBa. There, this transcription factor can express pro-inflammatory and pro-fibrotic genes. This can be achieved by ROS, IKK enhancer or nuclear translocation enhancer.

How it is measured or detected:
NF-kB transcriptional activity: Beta lactamase reporter gene assay (Miller et al. 2010). NF-kB transcription: Lentiviral NF-kB GFP reporter with flow cytometry (Moujalled et al. 2012)
NF-κB translocation: RelA-GFP reporter assay (Wink et al 2017)
IκBa phosphorylation: Western blotting (Miller et al. 2010)
NF-κB p65 (Total/Phospho) ELISA
ELISA for IL-6, IL-8, and Cox

Taxonomic applicability:
The ROS directly influences NF-κB signalling, resulting in differential production of cytokines and chemokines (McKay and Cidlowski, 1999). NIn accordance with the OECD AOP Handbook, the pathway begins with increased levels of reactive oxygen species (ROS), serving as the Molecular Initiating Event (MIE), which subsequently triggers the Activation of the NF-κB Signaling Pathway . This activation, in turn, directly influences the expression of genes involved in the Differential Production of Cytokines and Chemokines , culminating in the regulation of Pro-Inflammatory Responses Transcriptionally Mediated by NF-κB (. The resultant exaggerated and dysregulated pro-inflammatory response contributes to chronic inflammation and tissue damage, representing the Adverse Outcome (AO). This sequence of events is underpinned by the works of McKay and Cidlowski (1999) and aligns with the guidelines set forth in the OECD AOP Handbook.F-κB regulates pro-inflammatory responses that are transcriptionally mediated by NF‑κB.

References:
McKay LI, Cidlowski JA. Molecular control of immune/inflammatory responses: interactions between nuclear factor-kappa B and steroid receptor-signaling pathways. Endocr Rev. 1999 Aug;20(4):435-59.
Miller SC, Huang R, Sakamuru S, Shukla SJ, Attene-Ramos MS, Shinn P, Van Leer D, Leister W, Austin CP, Xia M. Identification of known drugs that act as inhibitors of NF-kappaB signaling and their mechanism of action. Biochem Pharmacol. 2010 May 1;79(9):1272-80.
Moujalled DM, Cook WD, Lluis JM, Khan NR, Ahmed AU, Callus BA, Vaux DL. In mouse embryonic fibroblasts, neither caspase-8 nor cellular FLICE-inhibitory protein (FLIP) is necessary for TNF to activate NF-κB, but caspase-8 is required for TNF to cause cell death, and induction of FLIP by NF-κB is required to prevent it. Cell Death Differ. 2012 May;19(5):808-15.
Wink S, Hiemstra S, Herpers B, van de Water B. High-content imaging-based BAC-GFP toxicity pathway reporters to assess chemical adversity liabilities. Arch Toxicol. 2017 Mar;91(3):1367-1383.